Organism: Homo sapiens
Source: CORUM
Purification: anti bait coimmunoprecipitation; cosedimentation through density gradient
Reference: PMID 16391231

Subunits (3):
- BARD1 (BRCA1 associated RING domain 1): BRCA1-associated RING domain protein 1
- BRCA1 (BRCA1 DNA repair associated): Breast cancer type 1 susceptibility protein
- BRCA2 (BRCA2 DNA repair associated): Breast cancer type 2 susceptibility protein

Complex: BRCA1-BARD1-BRCA2-DNA damage complex III
This complex occurs after exposure to UV irradiation.
Functions: cell cycle checkpoint signaling; nucleus; DNA replication; DNA repair; DNA damage response
Disease: BRCA1 is involved in breast cancer.
